MNXR154841: Biotin-acetyl-CoA carboxy ligase

Reaction: Apo-carboxylase + biotin + ATP = diphosphate + AMP + Holo-[carboxylase]
Not balanced or not checked.

The same reaction in each source database:
- BiGG BACCL_c (Biotin-acetyl-CoA carboxy ligase): AMP C10H12N5O7P + Diphosphate + Holo-[carboxylase] = ATP C10H12N5O13P3 + Biotin + Apo-carboxylase
- BiGG BACCL_h (Biotin-acetyl-CoA carboxy ligase): AMP C10H12N5O7P + Holo-[carboxylase] + Diphosphate = ATP C10H12N5O13P3 + Biotin + Apo-carboxylase
